EP300 (EP300 lysine acetyltransferase) (part 1 of 3)
Homo sapiens, OmniPath curated transcription factor targets

Targets, with the resources that list them (2148):
- A1CF: ENCODE-distal
- A2M: ENCODE-distal, ENCODE-proximal
- A2ML1: ENCODE-distal
- AAGAB: ENCODE-proximal
- ABCA6: ENCODE-distal
- ABCB1: CollecTRI, TRRUST; PMID 22154511
- ABCB4: ENCODE-distal
- ABCC2: ENCODE-proximal
- ABCC3: ENCODE-distal
- ABCC5: ENCODE-proximal
- ABCD2: ENCODE-distal
- ABCG1: ENCODE-proximal
- ABHD11 (abhydrolase domain containing 11): ENCODE-distal, ENCODE-proximal
- ABL1: ENCODE-proximal
- ABT1: ENCODE-proximal
- ACADSB: ENCODE-distal
- ACAN: ENCODE-distal
- ACAP1: ENCODE-distal
- ACE: ENCODE-distal
- ACLY: ENCODE-distal
- ACP1: ENCODE-proximal
- ACSL5: ENCODE-proximal
- ACSM3: ENCODE-distal
- ACSS2: ENCODE-distal
- ACTA1: ENCODE-distal
- ACTC1: ENCODE-distal
- ACTN2: ENCODE-distal
- ACTRT3: ENCODE-proximal
- ACVRL1: ENCODE-distal
- ADAM19: ENCODE-distal
- ADAMTS12: ENCODE-distal
- ADAMTS3: ENCODE-distal
- ADAMTS6: ENCODE-distal
- ADAMTSL1: ENCODE-distal
- ADAT2: ENCODE-distal
- ADCY2: ENCODE-distal
- ADCY4: ENCODE-distal
- ADD1: ENCODE-distal
- ADD2: ENCODE-distal
- ADGRD1: ENCODE-distal
- ADGRE1: ENCODE-distal
- ADGRF4: ENCODE-distal
- ADGRG5: ENCODE-distal
- ADGRL1: ENCODE-distal
- ADGRV1: ENCODE-proximal
- ADH6: ENCODE-distal
- ADIPOR1: ENCODE-distal
- ADORA1: ENCODE-distal
- ADRB2: ENCODE-distal
- ADTRP (androgen dependent TFPI regulating protein): ENCODE-distal
- AFAP1L2: ENCODE-distal
- AFF1: ENCODE-proximal
- AFF4: ENCODE-distal
- AFMID: ENCODE-distal
- AFP: ENCODE-distal, ENCODE-proximal
- AFTPH: ENCODE-distal
- AGBL5 (AGBL carboxypeptidase 5): ENCODE-proximal
- AGER: ENCODE-distal
- AGFG1: ENCODE-distal
- AGFG2: ENCODE-distal
- AGT: ENCODE-distal, ENCODE-proximal
- AHCY: ENCODE-proximal
- AHNAK: ENCODE-proximal
- AHR: ENCODE-distal
- AHRR: ENCODE-distal
- AHSG: ENCODE-distal, ENCODE-proximal
- AICDA: ENCODE-distal
- AIF1L: ENCODE-proximal
- AIFM3: ENCODE-distal
- AIG1: ENCODE-distal
- AJUBA: ENCODE-proximal
- AKAP14: ENCODE-distal
- AKIRIN1: ENCODE-proximal
- AKR1C1: ENCODE-distal
- AKR1C3 (aldo-keto reductase family 1 member C3): ENCODE-distal
- AKT1S1: ENCODE-proximal
- ALB (albumin): CollecTRI, ENCODE-distal, TFactS; PMID 15598887
- ALDH1A2: ENCODE-distal
- ALDH1A3 (aldehyde dehydrogenase 1 family member A3): ENCODE-distal
- ALDH4A1: ENCODE-distal, ENCODE-proximal
- ALDOA: ENCODE-proximal
- ALDOC: ENCODE-distal
- ALOX15: CollecTRI, SIGNOR, TRRUST; PMID 12517954
- ALOX5AP: ENCODE-distal
- ALOXE3: ENCODE-proximal
- ALPL: ENCODE-distal
- ALS2CL: ENCODE-distal
- AMBP: ENCODE-proximal
- AMIGO2: ENCODE-proximal
- AMOTL2: ENCODE-proximal
- AMZ1 (archaelysin family metallopeptidase 1): ENCODE-distal
- ANG: ENCODE-distal, ENCODE-proximal
- ANGPT2: ENCODE-distal
- ANGPTL4: ENCODE-distal
- ANK1: ENCODE-distal
- ANKMY2: ENCODE-proximal
- ANKRD13A: ENCODE-proximal
- ANKRD30BL: ENCODE-proximal
- ANO3: ENCODE-distal
- ANTXR1 (ANTXR cell adhesion molecule 1): ENCODE-distal
- ANXA1: ENCODE-distal, ENCODE-proximal
- ANXA2: ENCODE-proximal
- ANXA3: ENCODE-distal
- ANXA8: ENCODE-distal
- ANXA8L1: ENCODE-distal
- AOC3: ENCODE-distal
- AOPEP: ENCODE-distal
- AP1G2: ENCODE-distal
- AP2A2: ENCODE-distal
- AP4S1: ENCODE-proximal
- APC2: ENCODE-distal
- APLN: ENCODE-distal
- APOA1: ENCODE-proximal
- APOA2 (apolipoprotein A2): ENCODE-distal, ENCODE-proximal
- APOA4: ENCODE-proximal
- APOB: ENCODE-proximal
- APOBR: ENCODE-distal
- APOC1: ENCODE-distal
- APOC2: ENCODE-distal
- APOC3: ENCODE-proximal
- APOE: ENCODE-distal
- APOH: ENCODE-distal, ENCODE-proximal
- APOL4: ENCODE-distal
- APOM: ENCODE-proximal
- APP: ENCODE-distal
- APPBP2: ENCODE-distal
- AQP3: ENCODE-distal
- AREG: ENCODE-distal
- ARFGEF3: ENCODE-distal
- ARHGAP15: ENCODE-distal
- ARHGAP24: ENCODE-distal
- ARHGAP27: ENCODE-distal
- ARHGAP30: ENCODE-distal
- ARHGAP32 (Rho GTPase activating protein 32): ENCODE-distal
- ARHGAP45: ENCODE-distal
- ARHGAP9: ENCODE-distal
- ARHGEF10L: ENCODE-distal
- ARHGEF17: ENCODE-distal
- ARHGEF7: ENCODE-distal
- ARID5B: ENCODE-proximal
- ARL15: ENCODE-distal
- ARL4A: ENCODE-distal
- ARMC6: ENCODE-distal
- ARMC9: ENCODE-distal
- ARPC1A: ENCODE-distal
- ARRDC1 (arrestin domain containing 1): ENCODE-distal
- ARRDC2: ENCODE-distal
- ARSB: ENCODE-proximal
- ARSL: ENCODE-distal
- ASAH2: ENCODE-distal
- ASB2: ENCODE-distal
- ASCL1: ENCODE-distal
- ASGR1: ENCODE-distal
- ASGR2: ENCODE-distal
- ASH2L: ENCODE-distal
- ASPH: ENCODE-proximal
- ASPSCR1: ENCODE-distal
- ASS1: ENCODE-distal
- ATAD2: ENCODE-distal
- ATCAY: ENCODE-distal
- ATG101: ENCODE-proximal
- ATP10A: ENCODE-distal
- ATP13A4 (ATPase 13A4): ENCODE-distal
- ATP2B1: ENCODE-distal
- ATP6V0A2: ENCODE-distal
- ATP6V0D1: ENCODE-distal
- ATP8B1: ENCODE-distal
- ATXN1 (ataxin 1): ENCODE-proximal
- AURKA: ENCODE-distal
- AURKB: ENCODE-distal
- AUTS2: ENCODE-distal
- AXIN2: ENCODE-proximal
- B3GALT1: ENCODE-proximal
- B3GALT2: ENCODE-distal
- B3GNT2: ENCODE-proximal
- B3GNT7: ENCODE-distal
- B4GALT1: ENCODE-proximal
- B4GAT1: ENCODE-proximal
- BAG6: ENCODE-distal
- BAIAP2: ENCODE-distal
- BATF: ENCODE-distal
- BAX: ENCODE-distal
- BBC3 (BCL2 binding component 3): ENCODE-distal
- BCAS1: ENCODE-distal
- BCAS3: ENCODE-distal
- BCCIP: ENCODE-proximal
- BCHE: ENCODE-distal
- BCL2: ENCODE-distal
- BCL2A1: ENCODE-distal
- BCL2L1: ENCODE-proximal
- BCL2L2: ENCODE-proximal
- BCL6: ENCODE-proximal
- BCL6B (BCL6B transcription repressor): ENCODE-distal
- BCR: ENCODE-proximal
- BDKRB1: ENCODE-proximal
- BHLHE40: ENCODE-proximal
- BIN1: ENCODE-distal
- BIN2: ENCODE-distal
- BIRC5: CollecTRI, NTNU.Curated, TRRUST; PMID 19102934, 20660371
- BIRC6: ENCODE-distal
- BLNK: ENCODE-distal
- BLTP2: ENCODE-distal
- BMP5: ENCODE-proximal
- BMP6: ENCODE-distal
- BMP7: ENCODE-distal
- BORCS6: ENCODE-proximal
- BPIFB2: ENCODE-proximal
- BRCA1: CollecTRI, ENCODE-distal, TRRUST; PMID 23285190, 23353771
- BRINP3 (BMP/retinoic acid inducible neural specific 3): ENCODE-distal
- BRIP1: ENCODE-distal
- BSCL2: ENCODE-distal, ENCODE-proximal
- BST2: ENCODE-distal
- BTBD19: ENCODE-distal
- BTNL9 (butyrophilin like 9): ENCODE-distal
- BTRC (beta-transducin repeat containing E3 ubiquitin protein ligase): ENCODE-distal
- BUB1: ENCODE-distal
- BZW2: ENCODE-proximal
- C11orf86: ENCODE-proximal
- C12orf57: ENCODE-distal, ENCODE-proximal
- C16orf54: ENCODE-distal
- C19orf33 (chromosome 19 open reading frame 33): ENCODE-distal
- C1orf116: ENCODE-distal
- C1orf198: ENCODE-distal
- C1orf74: ENCODE-distal
- C1QTNF5: ENCODE-distal
- C1R: ENCODE-distal
- C1S: ENCODE-distal
- C2CD4B: ENCODE-distal
- C2CD4C: ENCODE-distal
- C2orf72: ENCODE-distal
- C3: ENCODE-distal, ENCODE-proximal
- C4BPA: ENCODE-distal
- C4BPB: ENCODE-proximal
- CA12: ENCODE-distal
- CA2: ENCODE-distal
- CA5A: ENCODE-distal
- CA9: CollecTRI, TRRUST; PMID 16270297
- CAB39L: ENCODE-distal
- CACNA1E (calcium voltage-gated channel subunit alpha1 E): ENCODE-distal
- CACNA1S: ENCODE-distal
- CACNG1: ENCODE-distal
- CALCR: ENCODE-distal
- CALM3: ENCODE-distal, ENCODE-proximal
- CALML3: ENCODE-distal
- CALML5: ENCODE-distal
- CAMK2D: ENCODE-distal
- CAMLG: ENCODE-distal
- CAP1: ENCODE-distal
- CAP2: ENCODE-distal
- CAPG: ENCODE-distal
- CAPN13: ENCODE-distal
- CAPS: ENCODE-distal
- CARD16: ENCODE-distal
- CARD17P (caspase recruitment domain family member 17, pseudogene): ENCODE-distal
- CARD18: ENCODE-distal
- CARD6: ENCODE-distal
- CARD8: ENCODE-distal
- CARHSP1: ENCODE-proximal
- CARS1: ENCODE-distal
- CASP1: ENCODE-distal
- CASP14: ENCODE-distal
- CAV1: ENCODE-distal
- CAV3: CollecTRI, ENCODE-distal, SIGNOR; PMID 15199055
- CAVIN4 (caveolae associated protein 4): ENCODE-distal
- CBFA2T2 (CBFA2/RUNX1 partner transcriptional co-repressor 2): ENCODE-proximal
- CBX5: ENCODE-distal
- CBY1: ENCODE-proximal
- CCDC107: ENCODE-proximal
- CCDC116: ENCODE-proximal
- CCDC13: ENCODE-distal
- CCDC183: ENCODE-distal
- CCDC6: ENCODE-distal
- CCDC85C: ENCODE-proximal
- CCL14: ENCODE-distal
- CCL16 (C-C motif chemokine ligand 16): ENCODE-proximal
- CCL2: ENCODE-distal
- CCL20: ENCODE-distal, ENCODE-proximal
- CCL22: ENCODE-distal
- CCL3 (C-C motif chemokine ligand 3): ENCODE-distal
- CCL4: ENCODE-distal
- CCL7: ENCODE-distal
- CCN2: ENCODE-proximal
- CCNB1IP1: ENCODE-distal
- CCNB2: CollecTRI, TRRUST; PMID 12482752
- CCND1: CollecTRI, ENCODE-distal, TRRUST; PMID 20101207
- CCNE1: CollecTRI, TRRUST; PMID 12414652
- CCR10: ENCODE-distal
- CCR7 (C-C motif chemokine receptor 7): ENCODE-distal
- CD164: ENCODE-proximal
- CD19: ENCODE-distal
- CD22: ENCODE-distal
- CD226: ENCODE-distal
- CD244: ENCODE-distal
- CD300A: ENCODE-distal
- CD34: ENCODE-distal
- CD37: ENCODE-distal
- CD4: ENCODE-distal
- CD44: ENCODE-distal
- CD48: ENCODE-distal
- CD53: ENCODE-distal
- CD55: ENCODE-proximal
- CD59: ENCODE-distal
- CD7: ENCODE-distal
- CD70: ENCODE-distal
- CD79A (CD79a molecule): ENCODE-distal
- CD79B: ENCODE-distal
- CD80: ENCODE-distal
- CD82: ENCODE-distal
- CD86: ENCODE-distal
- CD93: ENCODE-distal
- CDC42: ENCODE-distal
- CDC42BPA: ENCODE-distal
- CDC45: ENCODE-proximal
- CDCA7L: ENCODE-proximal
- CDH1: ENCODE-distal
- CDH11: ENCODE-distal
- CDH15: ENCODE-distal
- CDH2: ENCODE-distal
- CDH24: ENCODE-distal
- CDIPT: ENCODE-proximal
- CDK15: ENCODE-distal
- CDK6: ENCODE-distal
- CDKL1: ENCODE-distal
- CDKN1A: CollecTRI, GOA, NTNU.Curated, TRRUST; PMID 10362258, 15509808, 21245169, 21858218, 22000024
- CDKN2B (cyclin dependent kinase inhibitor 2B): CollecTRI, TRRUST; PMID 19419955, 22000024
- CDRT15P3: ENCODE-distal
- CDS2: ENCODE-distal
- CEACAM1: ENCODE-distal
- CEACAM21: ENCODE-distal
- CEACAM5: ENCODE-distal
- CEBPB: ENCODE-proximal
- CELF2: ENCODE-distal
- CELSR3: ENCODE-proximal
- CEMIP (cell migration inducing hyaluronidase 1): ENCODE-distal
- CENPBD1P: ENCODE-distal
- CENPE: ENCODE-proximal
- CERS4: ENCODE-distal
- CES1: ENCODE-distal
- CFAP161: ENCODE-distal
- CFAP418 (cilia and flagella associated protein 418): ENCODE-proximal
- CFAP74: ENCODE-proximal
- CFAP77: ENCODE-proximal
- CHD1L: ENCODE-proximal
- CHD6: ENCODE-distal
- CHERP: ENCODE-distal
- CHFR: ENCODE-distal
- CHGA: ENCODE-distal
- CHI3L1: ENCODE-distal
- CHI3L2: ENCODE-distal
- CHL1 (cell adhesion molecule L1 like): ENCODE-distal
- CHMP1B: ENCODE-proximal
- CHMP7: ENCODE-distal
- CHRNA1: ENCODE-distal
- CHRNB1: ENCODE-distal
- CHRNG: ENCODE-distal
- CHST10: ENCODE-distal
- CHST6: ENCODE-distal
- CHST8: ENCODE-distal
- CHSY1: ENCODE-distal
- CIITA: ENCODE-distal
- CISH: ENCODE-distal
- CITED1: ENCODE-distal
- CITED2: ENCODE-distal
- CKM: ENCODE-distal
- CKMT1B: ENCODE-distal
- CLASP1: ENCODE-distal
- CLASP2: ENCODE-distal
- CLCA2 (chloride channel accessory 2): ENCODE-distal
- CLDN1: ENCODE-distal
- CLDN11: ENCODE-distal
- CLDN16: ENCODE-distal, ENCODE-proximal
- CLDN5: ENCODE-distal
- CLDN6: ENCODE-distal, ENCODE-proximal
- CLDN9 (claudin 9): ENCODE-proximal
- CLEC11A: ENCODE-distal
- CLEC17A: ENCODE-distal
- CLIC1: ENCODE-proximal
- CLIC4 (CLIC family member 4): ENCODE-distal
- CLIP4: ENCODE-proximal
- CLK1: ENCODE-distal
- CLLU1: ENCODE-distal
- CLMB (calcimembrin): ENCODE-distal, ENCODE-proximal
- CLNK: ENCODE-distal
- CLSTN2: ENCODE-distal
- CLTC: ENCODE-distal
- CLU: ENCODE-distal
- CMBL: ENCODE-distal
- CMC2: ENCODE-proximal
- CMKLR1: ENCODE-distal
- CNN1 (calponin 1): ENCODE-distal
- CNN2: ENCODE-proximal
- CNOT6: ENCODE-proximal
- CNRIP1: ENCODE-distal
- CNST: ENCODE-distal
- CNTNAP3: ENCODE-distal
- COCH: ENCODE-distal
- COL17A1 (collagen type XVII alpha 1 chain): ENCODE-distal
- COL1A1: ENCODE-distal
- COL1A2: CollecTRI, ENCODE-distal, TFactS, TRRUST; PMID 19828133, 24058639
- COL3A1: ENCODE-distal
- COL4A1: ENCODE-distal
- COL4A2: ENCODE-distal
- COL5A3: ENCODE-distal
- COL6A3: ENCODE-distal
- COL8A2: ENCODE-distal
- COL9A2: ENCODE-distal
- COL9A3: ENCODE-distal
- COLEC12 (collectin subfamily member 12): ENCODE-distal
- COMMD9: ENCODE-proximal
- COMP: ENCODE-distal
- COPG1: ENCODE-distal
- COQ8B: ENCODE-proximal
- CORO1A: ENCODE-distal
- CORO1C: ENCODE-distal
- CORO2B: ENCODE-distal
- COX6C (cytochrome c oxidase subunit 6C): ENCODE-distal
- COXFA4L2: ENCODE-distal
- CP: ENCODE-proximal
- CPA4 (carboxypeptidase A4): ENCODE-distal
- CPB2: ENCODE-distal
- CPED1: ENCODE-distal
- CPN2: ENCODE-distal
- CPNE5: ENCODE-distal
- CPS1: ENCODE-proximal
- CPVL: ENCODE-distal
- CPZ: ENCODE-distal
- CR1L: ENCODE-distal
- CRABP1: CollecTRI, TRRUST; PMID 18000064
- CRABP2: ENCODE-proximal
- CRCT1: ENCODE-distal
- CREBBP: CollecTRI, TRRUST; PMID 9651310
- CREM: ENCODE-distal
- CRIP1: ENCODE-distal
- CRKL: ENCODE-proximal
- CRLF1: ENCODE-distal
- CRTAM (cytotoxic and regulatory T cell molecule): ENCODE-distal
- CRYAB (crystallin alpha B): ENCODE-distal
- CRYBG1: ENCODE-distal
- CSAG1: ENCODE-distal
- CSF1: ENCODE-distal
- CSF2: ENCODE-distal
- CSGALNACT1: ENCODE-proximal
- CSPG4: ENCODE-distal
- CSTA: ENCODE-distal
- CSTPP1: ENCODE-distal
- CTAG2 (cancer/testis antigen 2): ENCODE-distal
- CTCFL: ENCODE-distal
- CTDSP1: ENCODE-proximal
- CTHRC1: ENCODE-distal
- CTNNA1: ENCODE-distal, ENCODE-proximal
- CTSH (cathepsin H): ENCODE-distal
- CTTN: ENCODE-distal
- CTU2: ENCODE-distal
- CTXN1 (cortexin 1): ENCODE-distal
- CUEDC1: ENCODE-proximal
- CUL9: ENCODE-distal
- CWH43 (cell wall biogenesis 43 C-terminal homolog): ENCODE-distal
- CX3CL1: ENCODE-distal, ENCODE-proximal
- CXADR: ENCODE-distal
- CXCL16: ENCODE-distal
- CXCL2 (C-X-C motif chemokine ligand 2): ENCODE-proximal
- CXCL5: ENCODE-distal
- CXCL8: CollecTRI, TRRUST; PMID 19966855
- CXCR3: ENCODE-distal
- CXCR4: ENCODE-distal
- CXXC4: ENCODE-distal
- CYB561: ENCODE-distal, ENCODE-proximal
- CYB561A3: ENCODE-distal
- CYBB: CollecTRI, TRRUST; PMID 14605447
- CYBC1: ENCODE-distal
- CYP1B1: CollecTRI, ENCODE-distal, TRRUST; PMID 20631054
- CYP27B1: ENCODE-distal
- CYP4B1: ENCODE-distal
- CYP7B1: ENCODE-distal
- CYSLTR1 (cysteinyl leukotriene receptor 1): ENCODE-distal
- CYTH2: ENCODE-distal
- DAAM2: ENCODE-distal
- DAB2: ENCODE-distal
- DAG1: ENCODE-distal
- DANCR: ENCODE-proximal
- DAPK1: ENCODE-distal
- DARS1: ENCODE-distal
- DAZL (deleted in azoospermia like): ENCODE-distal
- DBI (diazepam binding inhibitor, acyl-CoA binding protein): ENCODE-distal
- DBP: ENCODE-proximal
- DCAF11: ENCODE-proximal
- DCAF13: ENCODE-distal
- DCHS1: ENCODE-distal
- DCLK1: ENCODE-distal
- DCN: ENCODE-distal
- DDAH1: ENCODE-distal
- DDIAS: ENCODE-proximal
- DDIT4 (DNA damage inducible transcript 4): ENCODE-proximal
- DDR2: ENCODE-distal
- DEGS1: ENCODE-distal
- DENND1A: ENCODE-proximal
- DENND1C: ENCODE-distal
- DENND2D: ENCODE-distal
- DEPP1 (DEPP autophagy regulator 1): ENCODE-distal, ENCODE-proximal
- DES: ENCODE-distal
- DGKI: ENCODE-distal
- DHRS1: ENCODE-proximal
- DHRS2: ENCODE-distal, ENCODE-proximal
- DIO2: ENCODE-distal
- DLG4 (discs large MAGUK scaffold protein 4): ENCODE-distal
- DLK1: ENCODE-distal
- DLK2: ENCODE-distal
- DLL4: ENCODE-distal
- DLST: ENCODE-proximal
- DMBT1: ENCODE-distal
- DMKN: ENCODE-distal
- DMPK: ENCODE-distal
- DMRT2: ENCODE-distal
- DNAAF3: ENCODE-proximal
- DNAH14: ENCODE-distal
- DNAJB4: ENCODE-proximal
- DNAJC30: ENCODE-distal
- DNAJC5B: ENCODE-proximal
- DNAJC6: ENCODE-distal
- DNAL4 (dynein axonemal light chain 4): ENCODE-distal
- DNASE1L3: ENCODE-distal
- DNMT1: CollecTRI, ENCODE-proximal, TFactS, TRRUST; PMID 19275888
- DOCK10: ENCODE-distal
- DOHH: ENCODE-proximal
- DOK3: ENCODE-distal
- DOK7: ENCODE-distal
- DPEP1: ENCODE-distal
- DPP9: ENCODE-proximal
- DRAM2: ENCODE-distal
- DSC1: ENCODE-distal
- DSC2: ENCODE-distal
- DSC3: ENCODE-distal
- DSCR4: ENCODE-distal
- DSCR8: ENCODE-distal
- DSG1: ENCODE-distal
- DSG3: ENCODE-distal
- DSP: ENCODE-proximal
- DUOX1: ENCODE-distal
- DUOXA1: ENCODE-distal
- DUSP10: ENCODE-distal
- DUSP29: ENCODE-distal
- DUSP6: ENCODE-proximal
- DYNC1H1: ENCODE-distal
- DYRK1A: ENCODE-distal
- EAF2: ENCODE-distal
- EBF1: ENCODE-distal
- EBF3: ENCODE-distal
- EBI3: ENCODE-distal
- ECE1: ENCODE-distal
- ECT2: ENCODE-distal
- EDN1: ENCODE-distal, ENCODE-proximal
- EED: ENCODE-proximal
- EEF1A1: ENCODE-proximal
- EEIG2: ENCODE-proximal
- EFEMP1: ENCODE-distal
- EFNA1 (ephrin A1): ENCODE-proximal
- EFNA5: ENCODE-distal
- EGLN3: ENCODE-distal
- EGR2: ENCODE-distal
- EHBP1: ENCODE-distal
- EHD2 (EH domain containing 2): ENCODE-distal
- EHF: ENCODE-distal
- EIF2AK1: CollecTRI, TRRUST; PMID 19133234
- EIF2B5: ENCODE-proximal
- EIF3B: ENCODE-proximal
- EIF3F: ENCODE-distal
- EIF4A2 (eukaryotic translation initiation factor 4A2): ENCODE-distal
- EIF5: ENCODE-distal
- ELF3: ENCODE-proximal
- ELMO1: ENCODE-distal
- ELN (elastin): ENCODE-distal
- ELOVL2: ENCODE-distal
- EMC9 (ER membrane protein complex subunit 9): ENCODE-proximal
- EMILIN1: ENCODE-proximal
- EML4: ENCODE-distal
- EMSY: ENCODE-distal
- ENO3: ENCODE-distal
- ENPP2: ENCODE-distal
- ENTPD1: ENCODE-distal
- ENTPD2: ENCODE-distal
- EOMES: ENCODE-distal
- EPB41: ENCODE-distal
- EPB41L2 (erythrocyte membrane protein band 4.1 like 2): ENCODE-distal
- EPGN: ENCODE-distal
- EPHA3: ENCODE-distal
- EPHX3: ENCODE-distal
- EPN3: ENCODE-distal
- EPO (erythropoietin): CollecTRI, ENCODE-distal, TRRUST; PMID 20368990
- EPS15L1: ENCODE-distal
- EPS8: ENCODE-distal
- EPS8L2: ENCODE-distal
- EPS8L3: ENCODE-distal
- ERBB2: CollecTRI, TRRUST; PMID 9045619
- ERBB3: ENCODE-distal
- EREG: ENCODE-distal
- ESM1: ENCODE-distal
- ESPN: ENCODE-distal
- ESRP1: ENCODE-distal
- ESYT1: ENCODE-distal
- ESYT3 (extended synaptotagmin 3): ENCODE-distal
- ETFB: ENCODE-distal, ENCODE-proximal
- ETS1: ENCODE-distal
- ETV4: ENCODE-distal, ENCODE-proximal
- EVA1B: ENCODE-distal
- EVI2B: ENCODE-distal
- EVL (Enah/Vasp-like): ENCODE-distal
- EWSR1: ENCODE-proximal
- EYA2: ENCODE-distal
- EZH2: CollecTRI, ENCODE-distal, TRRUST; PMID 25088689
- F2 (coagulation factor II, thrombin): ENCODE-proximal
- F2RL1: ENCODE-distal
- F5: ENCODE-distal
- FABP1: ENCODE-distal, ENCODE-proximal
- FABP3: ENCODE-distal
- FADS3: ENCODE-distal
- FAHD2B: ENCODE-distal
- FAM110D: ENCODE-distal
- FAM117A: ENCODE-distal
- FAM124B: ENCODE-distal
- FAM162A: ENCODE-distal
- FAM169A: ENCODE-proximal
- FAM178B: ENCODE-distal
- FAM25C: ENCODE-distal
- FAM25G: ENCODE-distal
- FAM3B: ENCODE-distal
- FAM43A: ENCODE-distal
- FAM53C: ENCODE-proximal
- FAM76B: ENCODE-distal
- FANCA: ENCODE-distal
- FANK1 (fibronectin type III and ankyrin repeat domains 1): ENCODE-proximal
- FASLG: KEGG-MEDICUS
- FAT3 (FAT atypical cadherin 3): ENCODE-distal
- FAT4: ENCODE-distal
- FAXDC2: ENCODE-distal
- FBXO17: ENCODE-distal
- FBXO31: ENCODE-proximal
- FBXO33: ENCODE-proximal
- FBXW7: ENCODE-distal
- FCER2: ENCODE-distal
- FDFT1: ENCODE-distal
- FERMT1 (FERM domain containing kindlin 1): ENCODE-distal
- FES: ENCODE-distal
- FGA: ENCODE-distal, ENCODE-proximal
- FGB: ENCODE-distal
- FGD2: ENCODE-distal
- FGD3: ENCODE-distal
- FGD5: ENCODE-distal
- FGF21: ENCODE-distal
- FGFBP1: ENCODE-distal
- FGFR1: ENCODE-distal
- FGFR2: ENCODE-distal
- FGFR3: ENCODE-distal
- FGG: ENCODE-distal, ENCODE-proximal
- FGL1 (fibrinogen like 1): ENCODE-distal, ENCODE-proximal
- FIBCD1: ENCODE-proximal
- FIBIN: ENCODE-distal
- FIG4 (FIG4 phosphoinositide 5-phosphatase): ENCODE-distal
- FJX1: ENCODE-distal
- FKBP9: ENCODE-distal
- FLCN: ENCODE-proximal
- FLG: ENCODE-distal
- FLI1: ENCODE-distal
- FLNC: ENCODE-distal
- FLOT1 (flotillin 1): ENCODE-proximal
- FLRT3 (fibronectin leucine rich transmembrane protein 3): ENCODE-distal
- FLT4: ENCODE-distal
- FMC1: ENCODE-proximal
- FMN1: ENCODE-distal
- FMNL1: ENCODE-distal
- FMO5: ENCODE-distal
- FMOD: ENCODE-distal
- FN1: ENCODE-distal
- FNBP1: ENCODE-distal
- FOLR3: ENCODE-distal
- FOS: ENCODE-proximal
- FOXA2: ENCODE-distal
- FOXF1: ENCODE-distal
- FOXH1: ENCODE-distal
- FOXL1: ENCODE-distal
- FRAT1: ENCODE-proximal
- FREM1: ENCODE-distal
- FRMD6: ENCODE-distal
- FSD1L: ENCODE-distal
- FST: ENCODE-proximal
- FTCD: ENCODE-distal
- FTH1: ENCODE-proximal
- FTL: ENCODE-distal
- FTO: ENCODE-distal
- FUS (FUS DNA/RNA binding protein): ENCODE-proximal
- FUT3: ENCODE-distal
- FUT5: ENCODE-distal
- FUT6 (fucosyltransferase 6): ENCODE-distal
- FUT8: ENCODE-distal
- FXYD1: ENCODE-distal
- FXYD3: ENCODE-distal
- FXYD5: ENCODE-distal
- FXYD7: ENCODE-distal
- FYB1: ENCODE-distal
- FYN: ENCODE-distal
- FZD2: ENCODE-distal
- G0S2: ENCODE-distal
- G3BP2: ENCODE-distal
- G6PC1: ENCODE-distal, ENCODE-proximal
